Precocious Puberty
Organism: Homo sapiens
Source: DisGeNet, disease

Members (5):
- GNAS, GNRH1, IGF1, LHB, PTGS2